Organism: Mus musculus

Components:
Arid1a (AT-rich interactive domain-containing protein 1A, UniProt A2BH40)
Smarce1 (SWI/SNF-related matrix-associated actin-dependent regulator of chromatin subfamily E member 1, UniProt O54941)
Dpf3 (Zinc finger protein DPF3, UniProt P58269)
Actb (Actin, cytoplasmic 1, UniProt P60710)
Smarcc1 (SWI/SNF complex subunit SMARCC1, UniProt P97496)
Smarcd1 (SWI/SNF-related matrix-associated actin-dependent regulator of chromatin subfamily D member 1, UniProt Q61466)
Smarca2 (SWI/SNF-related matrix-associated actin-dependent regulator of chromatin subfamily A member 2, UniProt Q6DIC0)
Smarcd3 (SWI/SNF-related matrix-associated actin-dependent regulator of chromatin subfamily D member 3, UniProt Q6P9Z1)
Smarcc2 (SWI/SNF complex subunit SMARCC2, UniProt Q6PDG5)
Smarcd2 (SWI/SNF-related matrix-associated actin-dependent regulator of chromatin subfamily D member 2, UniProt Q99JR8)
Smarcb1 (SWI/SNF-related matrix-associated actin-dependent regulator of chromatin subfamily B member 1, UniProt Q9Z0H3)
Actl6a (Actin-like protein 6A, UniProt Q9Z2N8)

EC: 3.6.4
Evidence: biological system reconstruction evidence based on inference from background scientific knowledge used in manual assertion (ECO:0005547)
References: PMID 11790558, PMID 18809673, PMID 23644491, PMID 11073988, PMID 9843504, PMID 28408647, PMID 10884406, PMID 9845365, PMID 12620226

Complex: Muscle cell-specific SWI/SNF ATP-dependent chromatin remodeling complex, ACTL6A-ARID1A-SMARCA2 variant
Complex Portal accession: CPX-1240
Also called: muscle cell-specific SWI/SNF ATP-dependent chromatin remodelling complex; muscle cell-specific mammalian SWI/SNF complex; muscle cell-specific SWI/SNF ATP-dependent chromatin remodeling complex; muscle cell-specific BAF ATP-dependent chromatin remodelling complex; muscle cell-specific Brahma complex; muscle cell-specific SWI/SNF complex; muscle cell-specific SWItch/Sucrose Non-Fermentable complex; muscle cell-specific BAF complex; muscle cell-specific BRG1-associated factors complex; muscle cell-specific BRM-associated factors complex; muscle cell-specific mSWI/SNF complex

An ATP-dependent chromatin remodeling complex which is recruited to promoters and enhancers of target genes in muscle cells and alters chromatin structure. The precise process is undefined but the complex appears to reduce the superhelicity of the promoter region DNA around nucleosomes and may produce short DNA loops that are detached from the the nucleosomes, enabling access to the promoter region for a range of transcription factors and the pre-initiation complex (PIC). The complex also plays a role in double-strand break and nucleotide excision repair mechanisms and in the decatenation of newly replicated sister chromatids, a requirement for proper chromosome segregation during mitosis. Also targeted to chromatin by phosphatidylinositol-4,5-bisphosphate which promotes the complex binding to actin filaments. The complex additionally interacts with a range of nuclear receptors and the vitamin D receptor (Vdr, P48281) via Smarcd subunits. SWI/SNF complexes containing DPF3 are specific to muscle cells where they play an essential role in the development of heart and skeletal muscle cells. Also found in brown adipocytes where they regulate gene-expression of brown fat-selective genes. Acts as transcriptional repressor of neuronal genes in non-neuronal cells by interacting with the REST repressor complex and histone deacetylases (HDACs). In this variant of the complex transcriptional repression is probably driven by the presence of the Arid1a subunit. The SWI/SNF complexes have been reported as consisting of 8 to 14 subunits. It is likely that the two ATPases, Smarca2/Brm (this complex) and Smarca4/Brg1 (CPX-1241) do not co-occur in the same complex. Smarcd1 (Baf60a) and Smarcd2 (Baf60b) also may not co-occur. The following proteins may be associated with SWI/SNF (BAF) complex variants, with one or more from each family present in any given complex: Dpf2/Baf45d (Q61103), Brd9 (Q3UQU0), Ss18 (Q62280), Bcl11a (Q9QYE3), Bcl11b (Q99PV8), Bcl7a (Q9CXE2), Bcl7b (Q921K9), Bcl7c (O08664). Mutations in several subunits affect tissue and developmental processes such as nervous system and cardiac development and maintenance of pluripotency resulting in tumorigenesis or the development of intellectual disorders.

Properties: MW approximately 2 MDa. May contain 2 instances of each subunit as calculated total MW for all subunits is approximately 1 MDa. While the complex is recruited to chromatin by lineage-specific transcription factors it also binds directly to the DNA via several of its subunits, such as Arid1a, Smarcb1 and Smarce1. Smarce1 also has DNA binding-bending activity. Dpf3 specifically binds acetylated histones 3 and 4: H3K14ac, H3K9ac, H4K5ac, H4K8ac, H4K12ac and H4K16ac.

Gene Ontology: ATPase-dependent chromatin remodeler activity (GO:0140658); regulation of G1/S transition of mitotic cell cycle (GO:2000045); positive regulation of double-strand break repair (GO:2000781); regulation of nucleotide-excision repair (GO:2000819); brahma complex (GO:0035060); chromatin remodeling (GO:0006338); double-stranded DNA binding (GO:0003690); ATPase activity (GO:0016887); chromatin (GO:0000785); regulation of mitotic metaphase/anaphase transition (GO:0030071); ATP binding (GO:0005524); DNA binding, bending (GO:0008301); phosphatidylinositol-4,5-bisphosphate binding (GO:0005546); positive regulation of cell differentiation (GO:0045597); regulation of transcription from RNA polymerase II promoter (GO:0006357); regulation of G0 to G1 transition (GO:0070316); positive regulation of myoblast differentiation (GO:0045663)